*Glutamate Metabolism in Leishmania major strain Friedlin
Subsystem of OptFlux repository model iAC560, a genome-scale metabolic model of Leishmania major strain Friedlin. It holds 18 reactions and 13 genes.

1. Carbon-dioxide:ammonia ligase (ADP-forming,carbamate-phosphorylating) (CDAL), EC 6.3.4.16
   2 ATP + CO2 + H2O + Ammonia → 2 ADP + Carbamoyl phosphate + 2 H + Phosphate  (cytosol)
   Genes: LmjF16.0590

2. Glutaminyl-tRNA synthetase (GLNTRSm_i), EC 6.1.1.18
   ATP + L Glutamine + tRNA Gln HOX → AMP + L Glutaminyl tRNA Gln + Diphosphate  (mitochondria)
   Genes: LmjF15.1440

3. 1-pyrroline-5-carboxylate dehydrogenase (P5CDr), EC 1.5.1.12
   1 Pyrroline 5 carboxylate + 2 H2O + NAD+ ⇌ L Glutamate + H + Nicotinamide adenine dinucleotide reduced  (cytosol)
   Genes: LmjF03.0200

4. L-alanine transaminase (ALATA_L), EC 2.6.1.2
   2 Oxoglutarate + L Alanine ⇌ L Glutamate + Pyruvate  (cytosol)
   Genes: LmjF12.0630

5. aspartate transaminase (ASPTA1), EC 2.6.1.1
   2 Oxoglutarate + L Aspartate ⇌ L Glutamate + Oxaloacetate  (cytosol)
   Genes: LmjF35.0820

6. aspartate transaminase (ASPTA4), EC 2.6.1.1
   L Glutamate + Mercaptopyruvate → 2 Oxoglutarate + L Cysteine  (cytosol)
   Genes: LmjF35.0820

7. aspartate transaminase (ASPTA3), EC 2.6.1.1
   3 Sulfino L alanine + 2 Oxoglutarate → L Glutamate + 3 Sulfinylpyruvate  (cytosol)
   Genes: LmjF35.0820

8. glutamine synthetase (GLNS_i), EC 6.3.1.2
   ATP + L Glutamate + Ammonium → ADP + L Glutamine + H + Phosphate  (cytosol)
   Genes: LmjF06.0370

9. Glutaminyl-tRNA synthetase (GLNTRS), EC 6.1.1.18
   ATP + L Glutamine + tRNA Gln HOX → AMP + L Glutaminyl tRNA Gln + Diphosphate  (cytosol)
   Genes: LmjF15.1440

10. NAD synthase (NADS2i), EC 6.3.5.1
   ATP + Deamino NAD + L Glutamine + H2O → AMP + L Glutamate + H + NAD+ + Diphosphate  (cytosol)
   Genes: LmjF32.1670

11. glutamate-cysteine ligase (GLUCYSL), EC 6.3.2.2
   ATP + L Cysteine + L Glutamate → ADP + gamma L Glutamyl L cysteine + H + Phosphate  (cytosol)
   Genes: LmjF18.1660

12. glutathione synthase (GTHS), EC 6.3.2.3
   ATP + gamma L Glutamyl L cysteine + Glycine → ADP + Reduced glutathione + H + Phosphate  (cytosol)
   Genes: LmjF14.0910

13. glutamate dehydrogenase (NADP) (GLUDy), EC 1.4.1.4
   L Glutamate + H2O + NADP+ ⇌ 2 Oxoglutarate + H + Nicotinamide adenine dinucleotide phosphate reduced + Ammonium  (cytosol)
   Genes: LmjF28.2910

14. Glutamyl-tRNA synthetase (GLUTRS), EC 6.1.1.17
   ATP + L Glutamate + tRNA Glu HOX → AMP + L Glutamyl tRNA Glu + Diphosphate  (cytosol)
   Genes: LmjF30.3240

15. L-alanine transaminase, mitochondrial (ALATA_Lm), EC 2.6.1.2
   2 Oxoglutarate + L Alanine ⇌ L Glutamate + Pyruvate  (mitochondria)
   Genes: LmjF12.0630

16. aspartate transaminase, mitochondrial (ASPTA1m), EC 2.6.1.1
   2 Oxoglutarate + L Aspartate ⇌ L Glutamate + Oxaloacetate  (mitochondria)
   Genes: LmjF24.0370

17. glutamate dehydrogenase (NAD) (GLUDx_m_), EC 1.4.1.2
   L Glutamate + H2O + NAD+ ⇌ 2 Oxoglutarate + H + Nicotinamide adenine dinucleotide reduced + Ammonium  (mitochondria)
   Genes: LmjF15.1010

18. glutamyl-tRNA synthetase, mitochondrial (GLUTRSm), EC 6.1.1.17
   ATP + L Glutamate + tRNA Glu HOX → AMP + L Glutamyl tRNA Glu + Diphosphate  (mitochondria)
   Genes: LmjF30.3240

Genes: LmjF12.0630, LmjF35.0820, LmjF24.0370, LmjF16.0590, LmjF06.0370, LmjF15.1440, LmjF18.1660, LmjF15.1010, LmjF28.2910, LmjF30.3240, LmjF14.0910, LmjF32.1670, LmjF03.0200